Pathway: lipopolysaccharide biosynthesis
Organism: Aliivibrio fischeri (strain ATCC 700601 / ES114) (Vibrio fischeri)

Class: Bacterial outer membrane biogenesis

Member: 2-dehydro-3-deoxyphosphooctonate aldolase, gene kdsA (VF_0772), UniProt Q5E6S9, EC 2.5.1.55
  D-arabinose 5-phosphate + phosphoenolpyruvate + H2O = 3-deoxy-alpha-D-manno-2-octulosonate-8-phosphate + phosphate [RHEA:14053]
  Location: Cytoplasm
  Evidence for the pathway: by sequence model
Member: 3-deoxy-manno-octulosonate cytidylyltransferase, gene kdsB (VF_A0427), UniProt Q5E0E9, EC 2.7.7.38
  3-deoxy-alpha-D-manno-oct-2-ulosonate + CTP = CMP-3-deoxy-beta-D-manno-octulosonate + diphosphate [RHEA:23448]
  Location: Cytoplasm
  Evidence for the pathway: by sequence model
